monomethylarsonic acid (part 3 of 5)
Mus musculus, Comparative Toxicogenomics Database, MeSH C020300

- [sodium arsenate co-treated with sodium arsenite co-treated with monomethylarsonic acid co-treated with Cacodylic Acid] results in increased expression of HVCN1 mRNA (PMID 34876320)
- [sodium arsenate co-treated with sodium arsenite co-treated with monomethylarsonic acid co-treated with Cacodylic Acid] results in increased expression of ICAM1 mRNA (PMID 34876320)
- [sodium arsenate co-treated with sodium arsenite co-treated with monomethylarsonic acid co-treated with Cacodylic Acid] results in increased expression of ICOS mRNA (PMID 34876320)
- [sodium arsenate co-treated with sodium arsenite co-treated with monomethylarsonic acid co-treated with Cacodylic Acid] results in increased expression of IFI203 mRNA (PMID 34876320)
- [sodium arsenate co-treated with sodium arsenite co-treated with monomethylarsonic acid co-treated with Cacodylic Acid] results in increased expression of IFI206 mRNA (PMID 34876320)
- [sodium arsenate co-treated with sodium arsenite co-treated with monomethylarsonic acid co-treated with Cacodylic Acid] results in increased expression of IFI208 mRNA (PMID 34876320)
- [sodium arsenate co-treated with sodium arsenite co-treated with monomethylarsonic acid co-treated with Cacodylic Acid] results in increased expression of IFI209 mRNA (PMID 34876320)
- [sodium arsenate co-treated with sodium arsenite co-treated with monomethylarsonic acid co-treated with Cacodylic Acid] results in increased expression of IFI213 mRNA (PMID 34876320)
- [sodium arsenate co-treated with sodium arsenite co-treated with monomethylarsonic acid co-treated with Cacodylic Acid] results in increased expression of IFI214 mRNA (PMID 34876320)
- [sodium arsenate co-treated with sodium arsenite co-treated with monomethylarsonic acid co-treated with Cacodylic Acid] results in increased expression of IGHA mRNA (PMID 34876320)
- [sodium arsenate co-treated with sodium arsenite co-treated with monomethylarsonic acid co-treated with Cacodylic Acid] results in increased expression of IGHD mRNA (PMID 34876320)
- [sodium arsenate co-treated with sodium arsenite co-treated with monomethylarsonic acid co-treated with Cacodylic Acid] results in increased expression of IGHG2B mRNA (PMID 34876320)
- [sodium arsenate co-treated with sodium arsenite co-treated with monomethylarsonic acid co-treated with Cacodylic Acid] results in increased expression of IGHG2C mRNA (PMID 34876320)
- [sodium arsenate co-treated with sodium arsenite co-treated with monomethylarsonic acid co-treated with Cacodylic Acid] results in increased expression of IGHM mRNA (PMID 34876320)
- [sodium arsenate co-treated with sodium arsenite co-treated with monomethylarsonic acid co-treated with Cacodylic Acid] results in increased expression of IGHV10-1 mRNA (PMID 34876320)
- [sodium arsenate co-treated with sodium arsenite co-treated with monomethylarsonic acid co-treated with Cacodylic Acid] results in increased expression of IGHV1-12 mRNA (PMID 34876320)
- [sodium arsenate co-treated with sodium arsenite co-treated with monomethylarsonic acid co-treated with Cacodylic Acid] results in increased expression of IGHV1-18 mRNA (PMID 34876320)
- [sodium arsenate co-treated with sodium arsenite co-treated with monomethylarsonic acid co-treated with Cacodylic Acid] results in increased expression of IGHV1-26 mRNA (PMID 34876320)
- [sodium arsenate co-treated with sodium arsenite co-treated with monomethylarsonic acid co-treated with Cacodylic Acid] results in increased expression of IGHV1-39 mRNA (PMID 34876320)
- [sodium arsenate co-treated with sodium arsenite co-treated with monomethylarsonic acid co-treated with Cacodylic Acid] results in increased expression of IGHV1-54 mRNA (PMID 34876320)
- [sodium arsenate co-treated with sodium arsenite co-treated with monomethylarsonic acid co-treated with Cacodylic Acid] results in decreased expression of IGHV1-58 mRNA (PMID 34876320)
- [sodium arsenate co-treated with sodium arsenite co-treated with monomethylarsonic acid co-treated with Cacodylic Acid] results in increased expression of IGHV1-59 mRNA (PMID 34876320)
- [sodium arsenate co-treated with sodium arsenite co-treated with monomethylarsonic acid co-treated with Cacodylic Acid] results in increased expression of IGHV1-64 mRNA (PMID 34876320)
- [sodium arsenate co-treated with sodium arsenite co-treated with monomethylarsonic acid co-treated with Cacodylic Acid] results in increased expression of IGHV1-72 mRNA (PMID 34876320)
- [sodium arsenate co-treated with sodium arsenite co-treated with monomethylarsonic acid co-treated with Cacodylic Acid] results in increased expression of IGHV1-75 mRNA (PMID 34876320)
- [sodium arsenate co-treated with sodium arsenite co-treated with monomethylarsonic acid co-treated with Cacodylic Acid] results in decreased expression of IGHV1-78 mRNA (PMID 34876320)
- [sodium arsenate co-treated with sodium arsenite co-treated with monomethylarsonic acid co-treated with Cacodylic Acid] results in increased expression of IGHV1-80 mRNA (PMID 34876320)
- [sodium arsenate co-treated with sodium arsenite co-treated with monomethylarsonic acid co-treated with Cacodylic Acid] affects the expression of IGHV1-81 mRNA (PMID 34876320)
- [sodium arsenate co-treated with sodium arsenite co-treated with monomethylarsonic acid co-treated with Cacodylic Acid] results in increased expression of IGHV2-9 mRNA (PMID 34876320)
- [sodium arsenate co-treated with sodium arsenite co-treated with monomethylarsonic acid co-treated with Cacodylic Acid] results in decreased expression of IGHV3-5 mRNA (PMID 34876320)
- [sodium arsenate co-treated with sodium arsenite co-treated with monomethylarsonic acid co-treated with Cacodylic Acid] results in increased expression of IGHV3-6 mRNA (PMID 34876320)
- [sodium arsenate co-treated with sodium arsenite co-treated with monomethylarsonic acid co-treated with Cacodylic Acid] results in increased expression of IGHV3-8 mRNA (PMID 34876320)
- [sodium arsenate co-treated with sodium arsenite co-treated with monomethylarsonic acid co-treated with Cacodylic Acid] results in decreased expression of IGHV4-1 mRNA (PMID 34876320)
- [sodium arsenate co-treated with sodium arsenite co-treated with monomethylarsonic acid co-treated with Cacodylic Acid] results in increased expression of IGHV5-17 mRNA (PMID 34876320)
- [sodium arsenate co-treated with sodium arsenite co-treated with monomethylarsonic acid co-treated with Cacodylic Acid] results in increased expression of IGHV5-9 mRNA (PMID 34876320)
- [sodium arsenate co-treated with sodium arsenite co-treated with monomethylarsonic acid co-treated with Cacodylic Acid] results in increased expression of IGHV5-9-1 mRNA (PMID 34876320)
- [sodium arsenate co-treated with sodium arsenite co-treated with monomethylarsonic acid co-treated with Cacodylic Acid] results in decreased expression of IGHV6-3 mRNA (PMID 34876320)
- [sodium arsenate co-treated with sodium arsenite co-treated with monomethylarsonic acid co-treated with Cacodylic Acid] results in increased expression of IGHV7-3 mRNA (PMID 34876320)
- [sodium arsenate co-treated with sodium arsenite co-treated with monomethylarsonic acid co-treated with Cacodylic Acid] results in increased expression of IGHV8-12 mRNA (PMID 34876320)
- [sodium arsenate co-treated with sodium arsenite co-treated with monomethylarsonic acid co-treated with Cacodylic Acid] results in increased expression of IGKV10-96 mRNA (PMID 34876320)
- [sodium arsenate co-treated with sodium arsenite co-treated with monomethylarsonic acid co-treated with Cacodylic Acid] results in increased expression of IGKV1-133 mRNA (PMID 34876320)
- [sodium arsenate co-treated with sodium arsenite co-treated with monomethylarsonic acid co-treated with Cacodylic Acid] results in increased expression of IGKV2-109 mRNA (PMID 34876320)
- [sodium arsenate co-treated with sodium arsenite co-treated with monomethylarsonic acid co-treated with Cacodylic Acid] results in increased expression of IGKV4-53 mRNA (PMID 34876320)
- [sodium arsenate co-treated with sodium arsenite co-treated with monomethylarsonic acid co-treated with Cacodylic Acid] results in increased expression of IGKV4-68 mRNA (PMID 34876320)
- [sodium arsenate co-treated with sodium arsenite co-treated with monomethylarsonic acid co-treated with Cacodylic Acid] results in increased expression of IGKV4-69 mRNA (PMID 34876320)
- [sodium arsenate co-treated with sodium arsenite co-treated with monomethylarsonic acid co-treated with Cacodylic Acid] results in increased expression of IGKV4-91 mRNA (PMID 34876320)
- [sodium arsenate co-treated with sodium arsenite co-treated with monomethylarsonic acid co-treated with Cacodylic Acid] results in increased expression of IGKV6-13 mRNA (PMID 34876320)
- [sodium arsenate co-treated with sodium arsenite co-treated with monomethylarsonic acid co-treated with Cacodylic Acid] results in decreased expression of IGKV6-14 mRNA (PMID 34876320)
- [sodium arsenate co-treated with sodium arsenite co-treated with monomethylarsonic acid co-treated with Cacodylic Acid] results in increased expression of IGKV6-17 mRNA (PMID 34876320)
- [sodium arsenate co-treated with sodium arsenite co-treated with monomethylarsonic acid co-treated with Cacodylic Acid] results in increased expression of IGKV6-20 mRNA (PMID 34876320)
- [sodium arsenate co-treated with sodium arsenite co-treated with monomethylarsonic acid co-treated with Cacodylic Acid] results in increased expression of IGLC2 mRNA (PMID 34876320)
- [sodium arsenate co-treated with sodium arsenite co-treated with monomethylarsonic acid co-treated with Cacodylic Acid] results in increased expression of IKZF1 mRNA (PMID 34876320)
- [sodium arsenate co-treated with sodium arsenite co-treated with monomethylarsonic acid co-treated with Cacodylic Acid] results in increased expression of IL10RA mRNA (PMID 34876320)
- [sodium arsenate co-treated with sodium arsenite co-treated with monomethylarsonic acid co-treated with Cacodylic Acid] results in increased expression of IL13RA2 mRNA (PMID 34876320)
- [sodium arsenate co-treated with sodium arsenite co-treated with monomethylarsonic acid co-treated with Cacodylic Acid] results in increased expression of IL20RB mRNA (PMID 34876320)
- [sodium arsenate co-treated with sodium arsenite co-treated with monomethylarsonic acid co-treated with Cacodylic Acid] results in increased expression of IL21R mRNA (PMID 34876320)
- [sodium arsenate co-treated with sodium arsenite co-treated with monomethylarsonic acid co-treated with Cacodylic Acid] results in increased expression of IL22RA2 mRNA (PMID 34876320)
- [sodium arsenate co-treated with sodium arsenite co-treated with monomethylarsonic acid co-treated with Cacodylic Acid] results in increased expression of IL27RA mRNA (PMID 34876320)
- [sodium arsenate co-treated with sodium arsenite co-treated with monomethylarsonic acid co-treated with Cacodylic Acid] results in increased expression of IL36B mRNA (PMID 34876320)
- [sodium arsenate co-treated with sodium arsenite co-treated with monomethylarsonic acid co-treated with Cacodylic Acid] results in increased expression of IL5RA mRNA (PMID 34876320)
- [sodium arsenate co-treated with sodium arsenite co-treated with monomethylarsonic acid co-treated with Cacodylic Acid] results in increased expression of IL7R mRNA (PMID 34876320)
- [sodium arsenate co-treated with sodium arsenite co-treated with monomethylarsonic acid co-treated with Cacodylic Acid] results in increased expression of IL9R mRNA (PMID 34876320)
- monomethylarsonic acid inhibits the reaction [INS1 protein results in increased uptake of Glucose] (PMID 17520061)
- [sodium arsenate co-treated with sodium arsenite co-treated with monomethylarsonic acid co-treated with Cacodylic Acid] results in increased expression of INSIG1 mRNA (PMID 34876320)
- [sodium arsenate co-treated with sodium arsenite co-treated with monomethylarsonic acid co-treated with Cacodylic Acid] results in increased expression of IRF4 mRNA (PMID 34876320)
- [sodium arsenate co-treated with sodium arsenite co-treated with monomethylarsonic acid co-treated with Cacodylic Acid] results in decreased expression of ITGA10 mRNA (PMID 34876320)
- [sodium arsenate co-treated with sodium arsenite co-treated with monomethylarsonic acid co-treated with Cacodylic Acid] results in increased expression of ITGA8 mRNA (PMID 34876320)
- [sodium arsenate co-treated with sodium arsenite co-treated with monomethylarsonic acid co-treated with Cacodylic Acid] results in increased expression of ITGAL mRNA (PMID 34876320)
- [sodium arsenate co-treated with sodium arsenite co-treated with monomethylarsonic acid co-treated with Cacodylic Acid] results in decreased expression of ITGB2L mRNA (PMID 34876320)
- [sodium arsenate co-treated with sodium arsenite co-treated with monomethylarsonic acid co-treated with Cacodylic Acid] results in increased expression of ITGB8 mRNA (PMID 34876320)
- [sodium arsenate co-treated with sodium arsenite co-treated with monomethylarsonic acid co-treated with Cacodylic Acid] results in increased expression of ITPRIPL2 mRNA (PMID 34876320)
- [sodium arsenate co-treated with sodium arsenite co-treated with monomethylarsonic acid co-treated with Cacodylic Acid] results in increased expression of IZUMO1R mRNA (PMID 34876320)
- [sodium arsenate co-treated with sodium arsenite co-treated with monomethylarsonic acid co-treated with Cacodylic Acid] results in increased expression of KCNG1 mRNA (PMID 34876320)
- [sodium arsenate co-treated with sodium arsenite co-treated with monomethylarsonic acid co-treated with Cacodylic Acid] results in increased expression of KCNIP4 mRNA (PMID 34876320)
- [sodium arsenate co-treated with sodium arsenite co-treated with monomethylarsonic acid co-treated with Cacodylic Acid] results in decreased expression of KCNJ13 mRNA (PMID 34876320)
- [sodium arsenate co-treated with sodium arsenite co-treated with monomethylarsonic acid co-treated with Cacodylic Acid] results in decreased expression of KCNK6 mRNA (PMID 34876320)
- [sodium arsenate co-treated with sodium arsenite co-treated with monomethylarsonic acid co-treated with Cacodylic Acid] results in increased expression of KLHL30 mRNA (PMID 34876320)
- [sodium arsenate co-treated with sodium arsenite co-treated with monomethylarsonic acid co-treated with Cacodylic Acid] results in increased expression of KLHL6 mRNA (PMID 34876320)
- [sodium arsenate co-treated with sodium arsenite co-treated with monomethylarsonic acid co-treated with Cacodylic Acid] results in increased expression of KLRB1 mRNA (PMID 34876320)
- [sodium arsenate co-treated with sodium arsenite co-treated with monomethylarsonic acid co-treated with Cacodylic Acid] results in increased expression of KMO mRNA (PMID 34876320)
- [sodium arsenate co-treated with sodium arsenite co-treated with monomethylarsonic acid co-treated with Cacodylic Acid] results in increased expression of KRT12 mRNA (PMID 34876320)
- [sodium arsenate co-treated with sodium arsenite co-treated with monomethylarsonic acid co-treated with Cacodylic Acid] results in increased expression of KRT17 mRNA (PMID 34876320)
- [sodium arsenate co-treated with sodium arsenite co-treated with monomethylarsonic acid co-treated with Cacodylic Acid] results in increased expression of KRT27 mRNA (PMID 34876320)
- [sodium arsenate co-treated with sodium arsenite co-treated with monomethylarsonic acid co-treated with Cacodylic Acid] results in decreased expression of L3MBTL3 mRNA (PMID 34876320)
- [sodium arsenate co-treated with sodium arsenite co-treated with monomethylarsonic acid co-treated with Cacodylic Acid] results in increased expression of LAD1 mRNA (PMID 34876320)
- [sodium arsenate co-treated with sodium arsenite co-treated with monomethylarsonic acid co-treated with Cacodylic Acid] results in increased expression of LARS2 mRNA (PMID 34876320)
- [sodium arsenate co-treated with sodium arsenite co-treated with monomethylarsonic acid co-treated with Cacodylic Acid] results in increased expression of LAX1 mRNA (PMID 34876320)
- [sodium arsenate co-treated with sodium arsenite co-treated with monomethylarsonic acid co-treated with Cacodylic Acid] results in increased expression of LCP1 mRNA (PMID 34876320)
- [sodium arsenate co-treated with sodium arsenite co-treated with monomethylarsonic acid co-treated with Cacodylic Acid] results in increased expression of LDLR mRNA (PMID 34876320)
- [sodium arsenate co-treated with sodium arsenite co-treated with monomethylarsonic acid co-treated with Cacodylic Acid] results in increased expression of LEF1 mRNA (PMID 34876320)
- [sodium arsenate co-treated with sodium arsenite co-treated with monomethylarsonic acid co-treated with Cacodylic Acid] results in increased expression of LGALS2 mRNA (PMID 34876320)
- [sodium arsenate co-treated with sodium arsenite co-treated with monomethylarsonic acid co-treated with Cacodylic Acid] results in decreased expression of LHFPL2 mRNA (PMID 34876320)
- [sodium arsenate co-treated with sodium arsenite co-treated with monomethylarsonic acid co-treated with Cacodylic Acid] results in increased expression of LIPC mRNA (PMID 34876320)
- [sodium arsenate co-treated with sodium arsenite co-treated with monomethylarsonic acid co-treated with Cacodylic Acid] results in decreased expression of LPCAT4 mRNA (PMID 34876320)
- [sodium arsenate co-treated with sodium arsenite co-treated with monomethylarsonic acid co-treated with Cacodylic Acid] results in increased expression of LPXN mRNA (PMID 34876320)
- [sodium arsenate co-treated with sodium arsenite co-treated with monomethylarsonic acid co-treated with Cacodylic Acid] results in increased expression of LRRC31 mRNA (PMID 34876320)
- [sodium arsenate co-treated with sodium arsenite co-treated with monomethylarsonic acid co-treated with Cacodylic Acid] results in increased expression of LRRK2 mRNA (PMID 34876320)
- [sodium arsenate co-treated with sodium arsenite co-treated with monomethylarsonic acid co-treated with Cacodylic Acid] results in increased expression of LSS mRNA (PMID 34876320)
- [sodium arsenate co-treated with sodium arsenite co-treated with monomethylarsonic acid co-treated with Cacodylic Acid] results in increased expression of LTA mRNA (PMID 34876320)
- [sodium arsenate co-treated with sodium arsenite co-treated with monomethylarsonic acid co-treated with Cacodylic Acid] results in increased expression of LTB mRNA (PMID 34876320)
- [sodium arsenate co-treated with sodium arsenite co-treated with monomethylarsonic acid co-treated with Cacodylic Acid] results in increased expression of LTB4R2 mRNA (PMID 34876320)
- [sodium arsenate co-treated with sodium arsenite co-treated with monomethylarsonic acid co-treated with Cacodylic Acid] results in increased expression of LY6D mRNA (PMID 34876320)
- [sodium arsenate co-treated with sodium arsenite co-treated with monomethylarsonic acid co-treated with Cacodylic Acid] results in increased expression of LY6G mRNA (PMID 34876320)
- [sodium arsenate co-treated with sodium arsenite co-treated with monomethylarsonic acid co-treated with Cacodylic Acid] results in decreased expression of LY6G6C mRNA (PMID 34876320)
- [sodium arsenate co-treated with sodium arsenite co-treated with monomethylarsonic acid co-treated with Cacodylic Acid] results in increased expression of LY9 mRNA (PMID 34876320)
- [sodium arsenate co-treated with sodium arsenite co-treated with monomethylarsonic acid co-treated with Cacodylic Acid] results in increased expression of LYL1 mRNA (PMID 34876320)
- [sodium arsenate co-treated with sodium arsenite co-treated with monomethylarsonic acid co-treated with Cacodylic Acid] results in increased expression of LYZ1 mRNA (PMID 34876320)
- [sodium arsenate co-treated with sodium arsenite co-treated with monomethylarsonic acid co-treated with Cacodylic Acid] results in increased expression of MAP3K19 mRNA (PMID 34876320)
- [sodium arsenate co-treated with sodium arsenite co-treated with monomethylarsonic acid co-treated with Cacodylic Acid] results in increased expression of MAP3K9 mRNA (PMID 34876320)
- [sodium arsenate co-treated with sodium arsenite co-treated with monomethylarsonic acid co-treated with Cacodylic Acid] results in increased expression of MAP4K1 mRNA (PMID 34876320)
- [sodium arsenate co-treated with sodium arsenite co-treated with monomethylarsonic acid co-treated with Cacodylic Acid] results in decreased expression of MAPK15 mRNA (PMID 34876320)
- [sodium arsenate co-treated with sodium arsenite co-treated with monomethylarsonic acid co-treated with Cacodylic Acid] results in decreased expression of MCHR1 mRNA (PMID 34876320)
- [sodium arsenate co-treated with sodium arsenite co-treated with monomethylarsonic acid co-treated with Cacodylic Acid] results in decreased expression of MCPT1 mRNA (PMID 34876320)
- [sodium arsenate co-treated with sodium arsenite co-treated with monomethylarsonic acid co-treated with Cacodylic Acid] results in decreased expression of MCPT2 mRNA (PMID 34876320)
- [sodium arsenate co-treated with sodium arsenite co-treated with monomethylarsonic acid co-treated with Cacodylic Acid] results in increased expression of MEF2C mRNA (PMID 34876320)
- [sodium arsenate co-treated with sodium arsenite co-treated with monomethylarsonic acid co-treated with Cacodylic Acid] results in increased expression of MEIOC mRNA (PMID 34876320)
- [sodium arsenate co-treated with sodium arsenite co-treated with monomethylarsonic acid co-treated with Cacodylic Acid] results in decreased expression of MEXIS mRNA (PMID 34876320)
- [sodium arsenate co-treated with sodium arsenite co-treated with monomethylarsonic acid co-treated with Cacodylic Acid] results in increased expression of MFGE8 mRNA (PMID 34876320)
- [sodium arsenate co-treated with sodium arsenite co-treated with monomethylarsonic acid co-treated with Cacodylic Acid] results in decreased expression of MFSD12 mRNA (PMID 34876320)
- [sodium arsenate co-treated with sodium arsenite co-treated with monomethylarsonic acid co-treated with Cacodylic Acid] results in decreased expression of MFSD2B mRNA (PMID 34876320)
- [sodium arsenate co-treated with sodium arsenite co-treated with monomethylarsonic acid co-treated with Cacodylic Acid] results in decreased expression of MIR145A mRNA (PMID 34876320)
- [sodium arsenate co-treated with sodium arsenite co-treated with monomethylarsonic acid co-treated with Cacodylic Acid] results in increased expression of MIR155HG mRNA (PMID 34876320)
- [sodium arsenate co-treated with sodium arsenite co-treated with monomethylarsonic acid co-treated with Cacodylic Acid] results in decreased expression of MIR192 mRNA (PMID 34876320)
- [sodium arsenate co-treated with sodium arsenite co-treated with monomethylarsonic acid co-treated with Cacodylic Acid] results in decreased expression of MKX mRNA (PMID 34876320)
- [sodium arsenate co-treated with sodium arsenite co-treated with monomethylarsonic acid co-treated with Cacodylic Acid] results in increased expression of MNDAL mRNA (PMID 34876320)
- [sodium arsenate co-treated with sodium arsenite co-treated with monomethylarsonic acid co-treated with Cacodylic Acid] results in decreased expression of MPTX2 mRNA (PMID 34876320)
- [sodium arsenate co-treated with sodium arsenite co-treated with monomethylarsonic acid co-treated with Cacodylic Acid] results in decreased expression of MROH6 mRNA (PMID 34876320)
- [sodium arsenate co-treated with sodium arsenite co-treated with monomethylarsonic acid co-treated with Cacodylic Acid] results in decreased expression of MROH7 mRNA (PMID 34876320)
- [sodium arsenate co-treated with sodium arsenite co-treated with monomethylarsonic acid co-treated with Cacodylic Acid] results in increased expression of MS4A1 mRNA (PMID 34876320)
- [sodium arsenate co-treated with sodium arsenite co-treated with monomethylarsonic acid co-treated with Cacodylic Acid] results in increased expression of MS4A18 mRNA (PMID 34876320)
- [sodium arsenate co-treated with sodium arsenite co-treated with monomethylarsonic acid co-treated with Cacodylic Acid] results in increased expression of MS4A4B mRNA (PMID 34876320)
- [sodium arsenate co-treated with sodium arsenite co-treated with monomethylarsonic acid co-treated with Cacodylic Acid] results in increased expression of MS4A6B mRNA (PMID 34876320)
- [sodium arsenate co-treated with sodium arsenite co-treated with monomethylarsonic acid co-treated with Cacodylic Acid] results in increased expression of MSTO1 mRNA (PMID 34876320)
- [sodium arsenate co-treated with sodium arsenite co-treated with monomethylarsonic acid co-treated with Cacodylic Acid] results in increased expression of MT1 mRNA (PMID 34876320)
- [sodium arsenate co-treated with sodium arsenite co-treated with monomethylarsonic acid co-treated with Cacodylic Acid] results in increased expression of MT4 mRNA (PMID 34876320)
